Tetrahydrofolate interconversion in Pasteurella multocida (strain Pm70)

Class: One-carbon metabolism

Member: Bifunctional protein FolD, gene folD (PM1933), UniProt Q9CJR1, EC 1.5.1.5, 3.5.4.9
  (6R)-5,10-methylene-5,6,7,8-tetrahydrofolate + NADP(+) = (6R)-5,10-methenyltetrahydrofolate + NADPH [RHEA:22812]
  (6R)-5,10-methenyltetrahydrofolate + H2O = (6R)-10-formyltetrahydrofolate + H(+) [RHEA:23700]
  Evidence for the pathway: by sequence model
Member: Serine hydroxymethyltransferase, gene glyA (PM0225), UniProt P57830, EC 2.1.2.1
  (6R)-5,10-methylene-5,6,7,8-tetrahydrofolate + glycine + H2O = (6S)-5,6,7,8-tetrahydrofolate + L-serine [RHEA:15481]
  Cofactors: pyridoxal 5'-phosphate
  Location: Cytoplasm
  Function: Catalyzes the reversible interconversion of serine and glycine with tetrahydrofolate (THF) serving as the one-carbon carrier. This reaction serves as the major source of one-carbon groups required for the biosynthesis of purines, thymidylate, methionine, and other important biomolecules. Also exhibits THF-independent aldolase activity toward beta-hydroxyamino acids, producing glycine and aldehydes, via a retro-aldol mechanism.
  Evidence for the pathway: by sequence model
